MNXR160470: PDBL 4

Reaction: alpha-D-ribofuranose 5-phosphate (MNXM1363910) + L-glutamine (MNXM37) + dihydroxyacetone phosphate (MNXM77) = pyridoxal 5'-phosphate (MNXM161) + 3 H(+) (MNXM1) + L-glutamate (MNXM741173) + phosphate (MNXM9) + 3 H2O (WATER)
Mass and charge balanced.

The same reaction in each source database:
- BiGG PDBL_4 (PDBL 4): L-Glutamate + H+ + 3 H2O H2O + Phosphate + Pyridoxal 5'-phosphate = Dihydroxyacetone phosphate + L-Glutamine + Alpha-D-Ribose 5-phosphate
